Exchange in Levilactobacillus brevis
Subsystem of Ankrah2021 - Genome scale metabolic model of Drosophila gut microbe Lactobacillus brevis (BioModels MODEL2002040005), a genome-scale metabolic model of Levilactobacillus brevis. It holds 161 reactions.

Boundary reactions, extracellular, leaves the system: L-alanyl-L-aspartate; L-alanyl-L-glutamine; L-alanyl-L-glutamate; L-alanylglycine; L-alanyl-L-histidine; L-alanyl-L-leucine; L-alanyl-L-threonine; Cys-Gly; Glycyl-L-asparagine; Glycyl-L-aspartate; Gly-Cys; Glycyl-L-glutamine; Glycyl-L-glutamate; Glycylleucine; Glycyl-L-methionine; Glycylphenylalanine; Glycylproline; Glycyl-L-tyrosine; chorismate; L-Homocysteine; Nitrite; Nitrate; Choline; Glycine betaine; Ornithine; Histamine; L-methionyl-L-alanine; Putrescine; Spermidine; (R)-Propane-1,2-diol; (2-Aminoethyl)phosphonate; 2-Dehydro-3-deoxy-D-gluconate; L-2-hydroxyisocaproate; 2-methyl butanoic acid; 2-Methylbutanal; 2-methylbutanol; 2-methylpropanoic acid; 2-methylpropanal; 2-methylpropanol; (R)-3-(4-Hydroxyphenyl)lactate; 3-methylbutanoic acid; 3-methylbutanal; 3-methylbutanol; 4-Aminobutanoate; 4-Aminobenzoate; Acetate; Acetaldehyde; Acetol; N-Acetyl-D-galactosamine; N-Acetyl-D-glucosamine; R Acetoin; S Acetoin; 2-Oxoglutarate; L-Arabinose; (R,R)-2,3-Butanediol; Benzaldehyde; Cellobiose; Citrate; Dihydroxyacetone; Diacetyl; Ethanolamine; Ethanol; Formate; D-Fructose; L-Fucose; Galactitol; D-Gluconate; Glycerol 3-phosphate; Glycolate; imidazole lactate; Indolelactate; D-Lactate; L-Lactate; Lactose; L-Malate; Maltose; D-Mannose; Melibiose; Methional; D-Mannitol; Methylglyoxal; Orotate; Phenylacetaldehyde; Phenylethyl alcohol; Phenol; Phenyl lactate; Pyruvate; D-Ribose; D-Sorbitol; Succinate; Succinyl-CoA; Sucrose; Trehalose; D-Xylose; arsenite; CO2; Fe2+; Fe3+; H2; Mn2+; Sodium; Adenine; Cytosine; Deoxycytidine; Thyminose; dUMP; Deoxyuridine; Guanine; Hypoxanthine; Inosine; Thymidine; Uracil; Uridine; Xanthine; Coenzyme A; Folate; Nicotinamide D-ribonucleotide; Riboflavin; 5,6,7,8-Tetrahydrofolate; Thiamin.
Boundary reactions, extracellular, both ways: L-Alanine; L-Arginine; L-Asparagine; L-Aspartate; L-Cysteine; L-Glutamine; L-Glutamate; Glycine; L-Histidine; L-Isoleucine; L-Leucine; L-Lysine; L-Methionine; L-Phenylalanine; L-Proline; D-Serine; L-Serine; L-Threonine; L-Tryptophan; L-Tyrosine; L-Valine; Ammonium; Sulfate; meso-2,6-Diaminoheptanedioate; D-Glucose; Glycerol; H+; H2O; Hydrogen sulfide; O2; Phosphate; 4-Amino-5-hydroxymethyl-2-methylpyrimidine; 5-Methyltetrahydrofolate; Biotin; Dihydropteroate; 1-deoxy-D-xylulose 5-phosphate; Nicotinate; (R)-Pantothenate; Pyridoxamine; Pyridoxal 5-phosphate; Pyridoxine.